Chlorophyll biosynthesis in Synechococcus sp. (strain CC9311)

Class: Porphyrin-containing compound metabolism

Member: Glutamyl-tRNA reductase, gene hemA (sync_1686), UniProt Q0I9I2, EC 1.2.1.70
  (S)-4-amino-5-oxopentanoate + tRNA(Glu) + NADP(+) = L-glutamyl-tRNA(Glu) + NADPH + H(+) [RHEA:12344]
  Evidence for the pathway: by sequence model
Member: Porphobilinogen deaminase, gene hemC (sync_2036), UniProt Q0I8I3, EC 2.5.1.61
  4 porphobilinogen + H2O = hydroxymethylbilane + 4 NH4(+) [RHEA:13185]
  Cofactors: dipyrromethane
  Evidence for the pathway: by sequence model
Member: Glutamate-1-semialdehyde 2,1-aminomutase, gene hemL (sync_2058), UniProt Q0I8G1, EC 5.4.3.8
  (S)-4-amino-5-oxopentanoate = 5-aminolevulinate [RHEA:14265]
  Cofactors: pyridoxal 5'-phosphate
  Location: Cytoplasm
  Evidence for the pathway: by sequence model
